MNXR152699: 2-hydroxy-5-methyl-cis,cis-muconate 2-oxo-5-methyl-cis-muconate isomerase

Reaction: 2-hydroxy-5-methyl-cis,cis-muconic acid = 2-Oxo-5-methyl-cis-muconate
Mass and charge balanced.
EC numbers: 5.3.2.6 (2-hydroxymuconate tautomerase)

The same reaction in each source database:
- KEGG R05389 (2-hydroxy-5-methyl-cis,cis-muconate 2-oxo-5-methyl-cis-muconate isomerase): 2-Hydroxy-5-methyl-cis,cis-muconate <=> 2-Oxo-5-methyl-cis-muconate
